Regulon: T-box(His) regulon
Species: Streptococcus sanguinis SK36
Database: RegPrecise 3
Biological process: Amino acid metabolism
Effector: His-tRNA
Regulator family: RF00230
Regulog: T-box(His) - Streptococcaceae
Regulator type: RNA regulatory element
Size: 11 genes in 1 operons
Method: comparative genomics reconstruction; positions are relative to the first gene's start codon

Regulated operons:
- hisC-hisZ-hisG-hisD-hisB-hisH-hisA-hisF-hisI-hisE-hisK. Element: ATTGAAAGCGATGAG... at -387 (score 70.8). Genes: hisC (SSA_1449): Histidinol-phosphate aminotransferase (EC 2.6.1.9); hisZ (SSA_1448): ATP phosphoribosyltransferase regulatory subunit (EC 2.4.2.17); hisG (SSA_1447): ATP phosphoribosyltransferase catalytic subunit (EC 2.4.2.17); hisD (SSA_1446): Histidinol dehydrogenase (EC 1.1.1.23); hisB (SSA_1445): Imidazoleglycerol-phosphate dehydratase (EC 4.2.1.19); hisH (SSA_1444): Imidazole glycerol phosphate synthase amidotransferase subunit (EC 2.4.2.-); hisA (SSA_1443): Phosphoribosylformimino-5-aminoimidazole carboxamide ribotide isomerase (EC 5.3.1.16); hisF (SSA_1442): Imidazole glycerol phosphate synthase cyclase subunit (EC 4.1.3.-); hisI (SSA_1441): Phosphoribosyl-AMP cyclohydrolase (EC 3.5.4.19); hisE (SSA_1440): Phosphoribosyl-ATP pyrophosphatase (EC 3.6.1.31); hisK (SSA_1439): Histidinol-phosphatase (EC 3.1.3.15).
